pathway: Carbon fixation in photosynthetic organisms

ModelSEED model template for fungi. Each reaction is followed by the functional roles that bring it into a model.

Phosphate + D-fructose-6-phosphate <=> H2O + Acetylphosphate + D-Erythrose4-phosphate (rxn00548; conditional)
  requires: Fructose-6-phosphate phosphoketolase (EC 4.1.2.22)
Sedoheptulose 1,7-bisphosphate <=> Glycerone-phosphate + D-Erythrose4-phosphate (rxn01334; conditional)
  requires: Fructose-bisphosphate aldolase class II (EC 4.1.2.13) OR Fructose-bisphosphate aldolase class I (EC 4.1.2.13)
D-fructose-6-phosphate + Glyceraldehyde3-phosphate <=> D-Xylulose5-phosphate + D-Erythrose4-phosphate (rxn00785; conditional)
  requires: Transketolase (EC 2.2.1.1) OR Transketolase, N-terminal section (EC 2.2.1.1) OR Transketolase, C-terminal section (EC 2.2.1.1)
Phosphate + D-Xylulose5-phosphate => H2O + Glyceraldehyde3-phosphate + Acetylphosphate (rxn01187; conditional)
  requires: Xylulose-5-phosphate phosphoketolase (EC 4.1.2.9) OR phosphoketolase (EC 4.1.2.9)
Glyceraldehyde3-phosphate + Sedoheptulose7-phosphate <=> ribose-5-phosphate + D-Xylulose5-phosphate (rxn01200; conditional)
  requires: Transketolase (EC 2.2.1.1) OR Transketolase, N-terminal section (EC 2.2.1.1) OR Transketolase, C-terminal section (EC 2.2.1.1)
ribose-5-phosphate <=> D-Ribulose5-phosphate (rxn00777; conditional)
  requires: Ribose 5-phosphate isomerase A (EC 5.3.1.6) OR Ribose 5-phosphate isomerase B (EC 5.3.1.6) OR ribose-5-phosphate isomerase (EC 5.3.1.6)
ATP + D-Ribulose5-phosphate <=> ADP + H+ + D-Ribulose 1,5-bisphosphate (rxn01111; conditional)
  requires: Phosphoribulokinase (EC 2.7.1.19)
H2O + CO2 + D-Ribulose 1,5-bisphosphate <=> 2 H+ + 2 3-Phosphoglycerate (rxn00018; conditional)
  requires: Ribulose bisphosphate carboxylase (EC 4.1.1.39) OR Ribulose bisphosphate carboxylase large chain (EC 4.1.1.39) OR Ribulose bisphosphate carboxylase small chain (EC 4.1.1.39)
ATP + Volemulose <=> ADP + H+ + Sedoheptulose7-phosphate (rxn01344; conditional)
H2O + Sedoheptulose 1,7-bisphosphate => Phosphate + Sedoheptulose7-phosphate (rxn01345; conditional)
  requires: Sedoheptulose-1,7-bisphosphatase (EC 3.1.3.37)